MIR125B1 (Homo sapiens): relations recorded in Comparative Toxicogenomics Database

MIR125B1 is affected by Licochalcone B [PMID 33647349]; isoprene [PMID 31765140]; paracetamol [PMID 27397436, 28545106]; phorbol 13-acetate 12-myristate [PMID 33268675].